MNXR122186: RXN-8218.c

Reaction: 4-ketotorulene (MNXM10209) + a reduced two electron carrier (MNXM36) + O2 (MNXM735438) = 3-hydroxy-4-ketotorulene (MNXM14562) + Acceptor (MNXM8975) + H2O (WATER)
Not balanced or not checked.
Compounds:
- 4-ketotorulene (MNXM10209; metacycM:CPD-7952), C40H52O, charge 0, SMILES CC(C)=C/C=C/C(C)=C/C=C/C(C)=C/C=C/C(C)=C/C=C/C=C(C)/C=C/C=C(C)/C=C/C1=C(C)C(=O)CCC1(C)C
- a reduced two electron carrier (MNXM36; metacycM:Donor-H2), H4*, charge 0, SMILES [H][*]([H])([H])[H]
- O2 (MNXM735438; chebi:15379), O2, charge 0, SMILES O=O
- 3-hydroxy-4-ketotorulene (MNXM14562; metacycM:CPD-7951), C40H52O2, charge 0, SMILES CC(C)=C/C=C\C(C)=C\C=C\C(C)=C\C=C\C(C)=C\C=C\C=C(C)\C=C\C=C(C)\C=C\C1=C(C)C(=O)C(O)CC1(C)C
- Acceptor (MNXM8975; keggC:C00028)
- H2O (WATER; mnx:WATER), H2O, charge 0, SMILES [H]O[H]
EC numbers: 1.14.99; 1.14.99.-

The same reaction in each source database:
- MetaCyc RXN-8218: 4-ketotorulene + dioxygen + a reduced two electron carrier => 3-hydroxy-4-ketotorulene + H2O + an oxidized electron carrier
- ModelSEED rxn24700 (RXN-8218.c): O2 + 4-ketotorulene + Donor-H2 = H2O + Acceptor + 3-hydroxy-3'-4'-didehydro-beta,psi-caroten-4-one
- ModelSEED rxn37792 (RXN-8218.d): O2 + 4-ketotorulene + Donor-H2 = H2O + Acceptor + 3-hydroxy-3'-4'-didehydro-beta,psi-caroten-4-one
